IMP biosynthesis via de novo pathway in Arabidopsis thaliana (Mouse-ear cress)

Class: Purine metabolism

Sub-pathway: 5-amino-1-(5-phospho-D-ribosyl)imidazole-4-carboxamide from 5-amino-1-(5-phospho-D-ribosyl)imidazole-4-carboxylate
Step 1 of 2: Phosphoribosylaminoimidazole-succinocarboxamide synthase, chloroplastic, gene PUR7 (At3g21110), UniProt P38025, EC 6.3.2.6
  5-amino-1-(5-phospho-D-ribosyl)imidazole-4-carboxylate + L-aspartate + ATP = (2S)-2-[5-amino-1-(5-phospho-beta-D-ribosyl)imidazole-4-carboxamido]succinate + ADP + phosphate + 2 H(+) [RHEA:22628]
  Location: Plastid, chloroplast

Sub-pathway: N(1)-(5-phospho-D-ribosyl)glycinamide from 5-phospho-alpha-D-ribose 1-diphosphate
Step 1 of 2: Amidophosphoribosyltransferase 1, chloroplastic, gene ASE1 (At2g16570), UniProt Q9SI61, EC 2.4.2.14
  5-phospho-beta-D-ribosylamine + L-glutamate + diphosphate = 5-phospho-alpha-D-ribose 1-diphosphate + L-glutamine + H2O [RHEA:14905]
  Cofactors: [4Fe-4S] cluster, Mg(2+)
  Location: Plastid, chloroplast stroma
Step 1 of 2: Amidophosphoribosyltransferase 2, chloroplastic, gene ASE2 (At4g34740), UniProt Q9STG9, EC 2.4.2.14
  5-phospho-beta-D-ribosylamine + L-glutamate + diphosphate = 5-phospho-alpha-D-ribose 1-diphosphate + L-glutamine + H2O [RHEA:14905] PMID:17616508
  Cofactors: [4Fe-4S] cluster, Mg(2+)
  Regulation: Inhibited by the phenyltriazole acetic acid compound [5-(4-chlorophenyl)-1-isopropyl-1H-[1,2,4]triazol-3-yl]-acetic acid (DAS734), a bleaching herbicide.
  Location: Plastid, chloroplast stroma
Step 1 of 2: Amidophosphoribosyltransferase 3, chloroplastic, gene ASE3 (At4g38880), UniProt Q9T0J5, EC 2.4.2.14
  5-phospho-beta-D-ribosylamine + L-glutamate + diphosphate = 5-phospho-alpha-D-ribose 1-diphosphate + L-glutamine + H2O [RHEA:14905] PMID:17616508
  Cofactors: [4Fe-4S] cluster, Mg(2+)
  Regulation: Inhibited by the phenyltriazole acetic acid compound [5-(4-chlorophenyl)-1-isopropyl-1H-[1,2,4]triazol-3-yl]-acetic acid (DAS734), a bleaching herbicide. Repressed by AMP, ADP, ATP and GTP, and slightly by GMP.
  Location: Plastid, chloroplast stroma
Step 2 of 2: Phosphoribosylamine--glycine ligase, chloroplastic, gene PUR2 (At1g09830), UniProt P52420, EC 6.3.4.13
  5-phospho-beta-D-ribosylamine + glycine + ATP = N(1)-(5-phospho-beta-D-ribosyl)glycinamide + ADP + phosphate + H(+) [RHEA:17453]
  Location: Plastid, chloroplast

Sub-pathway: N(2)-formyl-N(1)-(5-phospho-D-ribosyl)glycinamide from N(1)-(5-phospho-D-ribosyl)glycinamide (10-formyl THF route)
Step 1 of 1: Phosphoribosylglycinamide formyltransferase, chloroplastic, gene PUR3 (At1g31220), UniProt P52422, EC 2.1.2.2
  N(1)-(5-phospho-beta-D-ribosyl)glycinamide + (6R)-10-formyltetrahydrofolate = N(2)-formyl-N(1)-(5-phospho-beta-D-ribosyl)glycinamide + (6S)-5,6,7,8-tetrahydrofolate + H(+) [RHEA:15053]
  Location: Plastid, chloroplast

Sub-pathway: 5-amino-1-(5-phospho-D-ribosyl)imidazole from N(2)-formyl-N(1)-(5-phospho-D-ribosyl)glycinamide
Step 1 of 2: Probable phosphoribosylformylglycinamidine synthase, chloroplastic/mitochondrial, gene At1g74260, UniProt Q9M8D3, EC 6.3.5.3
  N(2)-formyl-N(1)-(5-phospho-beta-D-ribosyl)glycinamide + L-glutamine + ATP + H2O = 2-formamido-N(1)-(5-O-phospho-beta-D-ribosyl)acetamidine + L-glutamate + ADP + phosphate + H(+) [RHEA:17129]
  Location: Plastid, chloroplast. Mitochondrion
Step 2 of 2: Phosphoribosylformylglycinamidine cyclo-ligase, chloroplastic, gene PUR5 (At3g55010), UniProt Q05728, EC 6.3.3.1
  2-formamido-N(1)-(5-O-phospho-beta-D-ribosyl)acetamidine + ATP = 5-amino-1-(5-phospho-beta-D-ribosyl)imidazole + ADP + phosphate + H(+) [RHEA:23032]
  Location: Plastid, chloroplast
